MNXR197209: Diacetylchitobiose-6-phosphate hydrolase

Reaction: N-acetyl-D-glucosamine + N-acetyl-beta-D-glucosamine 6-phosphate = diacetylchitobiose-6'-phosphate + H2O
Mass and charge balanced.
Compounds:
- N-acetyl-D-glucosamine (MNXM1105935; chebi:506227), C8H15NO6, charge 0, SMILES CC(=O)N[C@H]1C(O)O[C@H](CO)[C@@H](O)[C@@H]1O
- N-acetyl-beta-D-glucosamine 6-phosphate (MNXM1364174; chebi:58826), C8H14NO9P, charge -2, SMILES CC(=O)N[C@@H]1[C@@H](O)[C@H](O)[C@@H](COP(=O)([O-])[O-])O[C@H]1O
- diacetylchitobiose-6'-phosphate (MNXM726813; chebi:64883), C16H27N2O14P, charge -2, SMILES CC(=O)N[C@H]1[C@H](O[C@H]2[C@H](O)[C@@H](NC(C)=O)C(O)O[C@@H]2CO)O[C@H](COP(=O)([O-])[O-])[C@@H](O)[C@@H]1O
- H2O (WATER; mnx:WATER), H2O, charge 0, SMILES [H]O[H]

The same reaction in each source database:
- BiGG DC6PH (Diacetylchitobiose-6-phosphate hydrolase): N-Acetyl-D-glucosamine + N-Acetyl-D-glucosamine 6-phosphate = Diacetylchitobiose-6-phosphate + H2O H2O
- MetaCyc RXN0-5243: N,N'-diacetylchitobiose 6'-phosphate + H2O => N-acetyl-D-glucosamine 6-phosphate + N-acetyl-D-glucosamine
- ModelSEED rxn30466 (chitobiose-6-phosphate hydrolase; CHITPH): H2O + chitobiose-6-phosphate = N-Acetyl-D-glucosamine + N-Acetyl-D-glucosamine 6-phosphate
